MNXR172766: prostaglandin-endoperoxide synthase

Reaction: Reduced acceptor + (11Z,14Z)-eicosadienoate + 2 O2 = Unknown + Acceptor + H2O
Not balanced or not checked.
Compounds:
- Reduced acceptor (MNXM1102420; sabiorkM:3063)
- (11Z,14Z)-eicosadienoate (MNXM1106188; chebi:77220), C20H35O2, charge -1, SMILES CCCCC/C=C\C/C=C\CCCCCCCCCC(=O)[O-]
- O2 (MNXM735438; chebi:15379), O2, charge 0, SMILES O=O
- Unknown (MNXM1104963; sabiorkM:7)
- Acceptor (MNXM8975; keggC:C00028)
- H2O (WATER; mnx:WATER), H2O, charge 0, SMILES [H]O[H]
EC numbers: 1.14.99.1 (prostaglandin-endoperoxide synthase)

The same reaction in each source database:
- SABIO-RK 14964: 2 O2 + Reduced acceptor + Dihomolinoleate = Unknown + H2O + Acceptor
